Equation: L-lysyl-tRNA(Lys) + a 1,2-diacyl-sn-glycero-3-phospho-(1'-sn-glycerol) = a 1,2-diacyl-sn-glycero-3-phospho-1'-(3'-O-L-lysyl)-sn-glycerol + tRNA(Lys)
Left side:
- L-lysyl-tRNA(Lys): GENERIC:9696; reactive part 3'-(L-lysyl)adenylyl group (CHEBI:78529)
- a 1,2-diacyl-sn-glycero-3-phospho-(1'-sn-glycerol) [1,2-diacyl-sn-glycero-3-phospho-(1'-sn-glycerol)(1−)]: CHEBI:64716; formula C8H12O10PR2, charge -1; SMILES *C(=O)OC[C@H](COP(=O)([O-])OC[C@@H](O)CO)OC(*)=O
Right side:
- a 1,2-diacyl-sn-glycero-3-phospho-1'-(3'-O-L-lysyl)-sn-glycerol [1,2-diacyl-sn-glycero-3-phospho-1'-(3'-O-L-lysyl)-sn-glycerol(1+)]: CHEBI:75792; formula C14H26N2O11PR2, charge 1; SMILES *C(=O)OC[C@H](COP(=O)([O-])OC[C@@H](O)COC(=O)[C@@H]([NH3+])CCCC[NH3+])OC(*)=O
- tRNA(Lys): GENERIC:9697; reactive part AMP 3'-end residue (CHEBI:78442)
Reaction SMILES (left to right): *P(=O)([O-])OC[C@H]1O[C@@H](N2C=NC3=C2N=CN=C3N)[C@H](O)[C@@H]1OC(=O)[C@@H]([NH3+])CCCC[NH3+].*C(=O)OC[C@H](COP(=O)([O-])OC[C@@H](O)CO)OC(*)=O>>*C(=O)OC[C@H](COP(=O)([O-])OC[C@@H](O)COC(=O)[C@@H]([NH3+])CCCC[NH3+])OC(*)=O.*P(=O)([O-])OC[C@H]1O[C@@H](N2C=NC3=C(N)N=CN=C32)[C@H](O)[C@@H]1O
Status: approved, chemically balanced.

Enzymes curated in Swiss-Prot (39 proteins, 39 organisms):
- Staphylococcus aureus (strain NCTC 8325 / PS 47): mprF (Q2G2M2; experimental; PMID:14769468)
- Bacillus subtilis (strain 168): mprF (C0H3X7)
- Gordonia bronchialis (strain ATCC 25592 / DSM 43247 / BCRC 13721 / JCM 3198 / KCTC 3076 / NBRC 16047 / NCTC 10667) (Rhodococcus bronchialis): lysX (D0LB45)
- Mycobacterium avium (strain 104): lysX (A0QHC4)
- Mycobacterium bovis (strain ATCC BAA-935 / AF2122/97): lysX (Q7VEV7)
- Mycobacterium bovis (strain BCG / Pasteur 1173P2): lysX (A1KJ57)
- Mycobacterium bovis (strain BCG / Tokyo 172 / ATCC 35737 / TMC 1019): lysX (C1ANR3)
- Mycobacterium leprae (strain Br4923): lysX (B8ZRJ4)
- Mycobacterium leprae (strain TN): lysX (Q9CC23)
- Mycobacterium marinum (strain ATCC BAA-535 / M): lysX (B2HR11)
- Mycobacterium sp. (strain JLS): lysX (A3Q0V0)
- Mycobacterium sp. (strain KMS): lysX (A1UHB3)
- Mycobacterium sp. (strain MCS): lysX (Q1B7P4)
- Mycobacterium tuberculosis (strain ATCC 25177 / H37Ra): lysX (A5U2Z7)
- Mycobacterium tuberculosis (strain ATCC 25618 / H37Rv): lysX (P9WFU7)
- Mycobacterium tuberculosis (strain CDC 1551 / Oshkosh): lysX (P9WFU6)
- Mycobacterium tuberculosis (strain F11): lysX (A5WMW1)
- Mycobacterium tuberculosis (strain KZN 1435 / MDR): lysX (C6DS31)
- Mycobacterium ulcerans (strain Agy99): lysX (A0PP57)
- Mycobacteroides abscessus (strain ATCC 19977 / DSM 44196 / CCUG 20993 / CIP 104536 / JCM 13569 / NCTC 13031 / TMC 1543 / L948) (Mycobacterium abscessus): lysX (B1MAX9)
- Mycolicibacterium gilvum (strain PYR-GCK) (Mycobacterium gilvum (strain PYR-GCK)): lysX (A4T9U2)
- Mycolicibacterium paratuberculosis (strain ATCC BAA-968 / K-10) (Mycobacterium paratuberculosis): lysX (Q740J9)
- Mycolicibacterium smegmatis (strain ATCC 700084 / mc(2)155) (Mycobacterium smegmatis): lysX (A0QYV1)
- Mycolicibacterium vanbaalenii (strain DSM 7251 / JCM 13017 / BCRC 16820 / KCTC 9966 / NRRL B-24157 / PYR-1) (Mycobacterium vanbaalenii): lysX (A1TAC7)
- Nocardia farcinica (strain IFM 10152): lysX (Q5Z3P6)
- Rhodococcus erythropolis (strain PR4 / NBRC 100887): lysX (C0ZL89)
- Rhodococcus jostii (strain RHA1): lysX (Q0SAA3)
- Rhodococcus opacus (strain B4): lysX (C1B7Z5)
- Staphylococcus aureus: mprF (Q9AIV3)
- Staphylococcus aureus (strain COL): mprF (Q5HG59)
- Staphylococcus aureus (strain MRSA252): mprF (Q6GH45)
- Staphylococcus aureus (strain MSSA476): mprF (Q6G9J9)
- Staphylococcus aureus (strain MW2): mprF (Q8NWU7)
- Staphylococcus aureus (strain Mu50 / ATCC 700699): mprF (Q99UB9)
- Staphylococcus aureus (strain N315): mprF (Q7A5R9)
- Staphylococcus epidermidis (strain ATCC 12228 / FDA PCI 1200): mprF (Q8CPC0)
- Staphylococcus epidermidis (strain ATCC 35984 / DSM 28319 / BCRC 17069 / CCUG 31568 / BM 3577 / RP62A): mprF (Q5HPI1)
- Staphylococcus haemolyticus (strain JCSC1435): mprF (Q4L667)
- Staphylococcus xylosus: mprF (Q93QY7)

Literature: PMID:6049461, PMID:19734140, PMID:14769468

Enzyme classification: EC 2.3.2.3, lysyltransferase
Gene Ontology function: GO:0050071 phosphatidylglycerol lysyltransferase activity
Cross-references: MetaCyc LYSYLTRANSFERASE-RXN; KEGG R03771
Rhea entry RHEA:10668.
